Arsenate (cpd01048) in ModelSEED biochemistry

formula HAsO4, charge -2, mass 140.0; SMILES O=[As]([O-])([O-])O; InChIKey DJHGAFSJWGLOIV-UHFFFAOYSA-L

Synonyms: Arsenate ion; Arsenic acid; AsO43-; AsO42-; HAsO4(2-); Orthoarsenic acid; [AsO3(OH)](2-); arsenic acid

KEGG C01478, C11215; MetaCyc ARSENATE; ChEBI 48597; BiGG aso4

Formed in:
- Arsenate [inside] <=> Arsenate [outside] (rxn05506)
- H2O + Arsenite + Oxidized azurin <=> 3 H+ + Arsenate + Reduced azurin (rxn06963, EC 1.20.98.1)
- Arsenite + A <=> Arsenate + AH2 (rxn06964, EC 1.20.99.1)
- H+ [outside] + Arsenate [outside] <=> H+ [inside] + Arsenate [inside] (rxn13759)
- H2O + Arsenite + 2 Oxidized azurin <=> 3 H+ + Arsenate + 2 Reduced azurin (rxn14036, EC 1.20.9.1)
- H2O + 2 Cytochrome c3+ + Arsenite <=> H+ + 2 Cytochrome c2+ + Arsenate (rxn16629, EC 1.20.2.1, 1.20.9.1)
- H2O + Arsenite + 2 Oxidized-Azurins <=> 3 H+ + Arsenate + 2 Reduced-Azurins (rxn17216, EC 1.20.9.1)
- H2O + Arsenite + Acceptor <=> H+ + Arsenate + Donor-H2 (rxn17217, EC 1.20.99.1)
- H2O + Arsenite + 2 Cytochromes-C-Oxidized <=> 3 H+ + Arsenate + 2 Cytochromes-C-Reduced (rxn23021, EC 1.20.2.1)
- H2O [inside] + ATP [inside] + Arsenate [inside] => ADP [inside] + Phosphate [inside] + H+ [inside] + Arsenate [outside] (rxn29101)
- H2O + Arsenite + Sulfur-Acceptors <=> 3 H+ + Arsenate + Donor-H2 (rxn49207)
- H2O + Arsenite + 2 Fe(III)-[cytochrome c] <=> 3 H+ + Arsenate + 2 Fe(II)-[cytochrome c] (rxn54668)
- Na+ [outside] + Arsenate [outside] <=> Na+ [inside] + Arsenate [inside] (rxn58603)
- H2O [inside] + ATP [inside] + Arsenate [outside] => ADP [inside] + Phosphate [inside] + H+ [inside] + Arsenate [inside] (rxn59312)
Consumed in:
- Arsenate + Glutaredoxin <=> Arsenite + Glutaredoxin disulfide (rxn06961, EC 1.20.4.1)
- 2 GSH + H+ + Arsenate => H2O + Oxidized glutathione + Arsenite (rxn08171)
- Arsenate + glutaredoxin (reduced) <=> Arsenite + Glutaredoxin disulfide (rxn13810)
- Arsenate + Red-Thioredoxin <=> Arsenite + Ox-Thioredoxin (rxn21091)
- H+ + Arsenate + Mycothiol => H2O + arseno-mycothiol (rxn21471, EC 2.8.4.2)
- Arsenate + Purine-Ribonucleosides <=> H+ + Purine-Bases + ribose-1-arsenate (rxn24218, EC 2.4.2.1)
- H+ + Arsenate + Red-Glutaredoxins <=> H2O + Arsenite + Ox-Glutaredoxins (rxn25858, EC 1.20.4.1)
- 2 GSH + Arsenate <=> Oxidized glutathione + Arsenite (rxn30980)
- H+ + Arsenate + Red-Thioredoxin <=> H2O + Arsenite + Ox-Thioredoxin (rxn40605, EC 1.20.4.4)
- 3 H+ [inside] + Arsenate [inside] + 2 Cytochromes-C-Reduced [outside] <=> H2O [inside] + Arsenite [inside] + 2 Cytochromes-C-Oxidized [outside] (rxn40617, EC 1.20.2.1)
- 3 H+ + Arsenate + 2 e- <=> H2O + Arsenite (rxn43176)
- 3 H+ [outside] + Arsenate [outside] + 2 Reduced-Azurins [inside] <=> H2O [outside] + Arsenite [outside] + 2 Oxidized-Azurins [inside] (rxn44214, EC 1.20.9.1)
- Arsenate + Purine-Ribonucleosides <=> Purine-Bases (rxn47387)
- GSH + H+ + Arsenate + [glutaredoxin]-dithiol <=> H2O + Arsenite + glutathionyl-S-S-[glutaredoxin] (rxn49449)
- H+ + Arsenate + thioredoxin-dithiol <=> H2O + Arsenite + trdox (rxn51808)
- NAD + Glyceraldehyde3-phosphate + Arsenate <=> NADH + H+ + 1-arsono-3-phospho-D-glycerate (rxn56551)
- 4 H+ [outside] + Arsenate [outside] + 2 Cytochromes-C-Reduced [inside] <=> H2O [outside] + H+ [inside] + Arsenite [outside] + 2 Cytochromes-C-Oxidized [inside] (rxn57891)
- 4 H+ [outside] + Arsenate [outside] + 2 Reduced-Azurins [inside] <=> H2O [outside] + H+ [inside] + Arsenite [outside] + 2 Oxidized-Azurins [inside] (rxn57925)
- H+ + H2S + Arsenate => H2O + sulfanylarsonate (rxn58190)
- GSH + H+ + Arsenate + Red-Glutaredoxins <=> H2O + Arsenite + a [glutaredoxin]-glutathione disulfide (rxn58289)
- 4 H+ [outside] + Arsenate [outside] + 2 e- [inside] <=> H2O [outside] + Arsenite [outside] (rxn59200)
- 4 H+ [inside] + Arsenate [inside] + 2 e- [outside] <=> H2O [inside] + Arsenite [inside] (rxn59219)
- Arsenate + L-Cysteine-Desulfurases <=> H2O + thiarsahydroxy-[arsenate reductase] (rxn59869)